EC 2.4.1.7: sucrose phosphorylase (BRENDA) (part 3 of 4)
Reaction: Sucrose + phosphate = D-fructose + alpha-D-glucose 1-phosphate
Crystal structure in Bifidobacterium adolescentis: recombinant enzyme, hanging drop vapour diffusion method, 0.0025 ml protein solution, containing 0.5-1.0 mg/ml protein, 10 mM Tris-HCl, pH 7.1, is mixed with eual volume of precipitant solution containing 27% w/v PEG 4000, 0.1 M Tris-HCl, pH 8.5, and 0.1 sodium acetate, at 25°C, 3-14 days, X-ray diffraction structure determination and analysis at 1.77 A resolution [Sprogoe 2004]; inactive mutant E232Q and wild-type enzyme are cocrystallized with sucrose, 3.5 A resolution [Mirza 2006]; crystal structure analysis [Goedl 2010]; recombinant enzyme mutant Q345F, in the presence of sucrose, and in complex with glucose, X-ray diffraction structure determination and analysis at 2.7 A resolution, PDB ID 5C8B [Kraus 2016]
Cloning in Bifidobacterium adolescentis: gene sucP, cloning from genomic library, DNA and amino acid sequence determination and analysis, determination of promotor region, expression in Escherichia coli [van den Broek 2004]; recombinnat expression in Escherichia coli [De Winter 2012]; expression of His6-tagged wild-type and mutant enzymes in Escherichia coli strain BL21(DE3) [Cerdobbel 2011]; heterologous expression in a food-grade Bacillus subtilis strain. Efficiently secreted into the extracellular medium in the absence of a signal peptide. After culturing the recombinant strain in a 3-l bioreactor, crude enzyme yield and activity reach 7.5 g/l and 5.3 U/ml, respectively [Wang 2018]
Purification in Bifidobacterium adolescentis: recombinant enzyme from Escherichia coli [van den Broek 2004]; recombinant enzyme partially from Escherichia coli via heat treatment removing the contaminating phosphatase activity [De Winter 2012]; recombinant His6-tagged wild-type and mutant enzymes from Escherichia coli strain BL21(DE3) by nickel affinity chromatography [Cerdobbel 2011]
Application in Bifidobacterium adolescentis: synthesis (the enzyme is useful as transglucosylation catalyst for synthesis of alpha-D-glucosides as industrial fine chemicals, overview. The enzyme is also used in the industrial process for production of 2-O-(alpha-D-glucopyranosyl)-sn-glycerol as active ingredient of cosmetic formulations) [Goedl 2010]; synthesis (sucrose phosphorylase can glycosylate a variety of small molecules using sucrose as cheap ut efficient donor substrate. The immobilized enzyme is optimized due to a higher temperature tolerance compared to the soluble enzyme from Bifidobacterium adolescentis, overview) [Cerdobbel 2010]; synthesis (sucrose phosphorylase is a promising biocatalyst for the production of special sugars and glycoconjugates, but its transglycosylation activity rarely exceeds the competing hydrolytic reaction) [Verhaeghe 2013]; synthesis (effective kojibiose synthesis i as performed using the crude enzyme solution from the supernatant of fermentation broth of Bacillus subtilis expressing the enzyme from Bifidobacterium adolescentis, providing a basis for potential industrial-scale preparation of kojibiose. Kojibiose is prebiotic element, a low-calorie sweetener and exhibits antitoxic activity, thereby promoting the emergence of new drugs) [Wang 2018]
Names used in Bifidobacterium adolescentis: the enzyme belongs to the glycoside hydrolase family 13 [van den Broek 2004, Sprogoe 2004]; BiSP [Sprogoe 2004]; sucrose phosphorylase is a member of family GH13, also known as the alpha-amylase family [Goedl 2010]; SPase [Wang 2018]

Protein in Pelomonas saccharophila: studied in [Doudoroff 1961, Mieyal 1972, Ichikawa 1995, Goedl 2010]; ATCC 9114 [Silverstein 1967]; ATCC 15946, immobilized enzyme [Taylor 1982]
Reaction and mechanism in Pelomonas saccharophila: sucrose + phosphate = D-fructose + alpha-D-glucose 1-phosphate (double displacement mechanism) [Silverstein 1967]; sucrose + phosphate = D-fructose + alpha-D-glucose 1-phosphate (ping-pong mechanism) [Taylor 1982]; sucrose + phosphate = D-fructose + alpha-D-glucose 1-phosphate (sucrose phosphorylase catalyzes glucosyl transfer with retention of the alpha-anomeric configuration of the donor substrate in the resulting glucosidic product, double displacement-like catalytic mechanism) [Goedl 2010]
Natural substrates and products in Pelomonas saccharophila: sucrose + phosphate -> alpha-D-glucose 1-phosphate + D-fructose (highly specific for alpha-D-glycosyl configuration) [Doudoroff 1961]; sucrose + phosphate -> alpha-D-glucose 1-phosphate + D-fructose (double displacement mechanism) [Silverstein 1967]; sucrose + phosphate -> alpha-D-glucose 1-phosphate + D-fructose [Mieyal 1972, Ichikawa 1995]; sucrose + phosphate -> alpha-D-glucose 1-phosphate + D-fructose (ping-pong mechanism) [Taylor 1982]; sucrose + phosphate <=> D-fructose + alpha-D-glucose 1-phosphate [Goedl 2010]
Substrates and products in Pelomonas saccharophila: alpha-D-glucose 1-phosphate + D-xylulose <=> alpha-D-glucopyranosyl-D-xylulofuranoside + phosphate [Doudoroff 1961, Silverstein 1967]; alpha-D-glucose 1-phosphate + H2O => alpha-D-glucose + phosphate [Doudoroff 1961, Silverstein 1967, Mieyal 1972]; alpha-D-glucose-1-phosphate + L-sorbose <=> alpha-D-glucosyl-alpha-L-sorbose + phosphate [Doudoroff 1961, Silverstein 1967]; glucose-1-phosphate + arsenate => glucose-1-arsenate + phosphate (product: glucose-1-arsenate is further hydrolyzed to form glucose and arsenate) [Doudoroff 1961, Silverstein 1967]; sucrose and alpha-glucose-1-phosphate are hydrolyzed in absence of phosphate and arsenate at very low rate [Doudoroff 1961, Silverstein 1967, Mieyal 1972]; sucrose + phosphate <=> alpha-D-glucose 1-phosphate + D-fructose (highly specific for alpha-D-glycosyl configuration) [Doudoroff 1961]; alpha-D-glucose 1-phosphate + L-arabinose <=> ? [Silverstein 1967]; alpha-D-glucose 1-phosphate + L-arabinulose <=> ? [Silverstein 1967]; sucrose + phosphate <=> alpha-D-glucose 1-phosphate + D-fructose (double displacement mechanism) [Silverstein 1967]; alpha-D-glucose 1-phosphate + cis-1,2-cyclohexanediol -> hydroxycyclohexylglucoside + phosphate [Mieyal 1972]; alpha-D-glucose 1-phosphate + ethanol -> alpha-D-ethylglucoside + phosphate (low glycosyl-acceptor efficiency) [Mieyal 1972]; alpha-D-glucose 1-phosphate + ethylene glycol -> alpha-hydroxyethyl-D-glucoside + phosphate [Mieyal 1972]; alpha-D-glucose 1-phosphate + methanol -> alpha-D-methylglucoside + phosphate [Mieyal 1972]; alpha-D-glucose 1-phosphate + trans-1,2-cyclohexanediol -> hydroxycyclohexylglucoside + phosphate [Mieyal 1972]; alpha-D-glucose-1-phosphate + L-sorbose -> alpha-D-glucosyl-alpha-L-sorbose + phosphate [Mieyal 1972]; L-sorbose + alpha-D-glucose-1-phosphate -> alpha-D-glucopyranosyl-(1->2)-beta-L-sorbose + phosphate [Mieyal 1972]; sucrose + cis-1,2-cyclohexanediol -> ? [Mieyal 1972]; sucrose + ethanol -> alpha-D-glucose + beta-D-fructose + alpha-D-ethylglucoside [Mieyal 1972]; sucrose + ethylene glycol -> ? [Mieyal 1972]; sucrose + methanol -> alpha-D-glucose + beta-D-fructose + alpha-D-methylglucoside [Mieyal 1972]; sucrose + phosphate <=> alpha-D-glucose 1-phosphate + D-fructose [Mieyal 1972, Ichikawa 1995]; sucrose + trans-1,2-cyclohexanediol -> ? [Mieyal 1972]; sucrose + phosphate <=> alpha-D-glucose 1-phosphate + D-fructose (ping-pong mechanism) [Taylor 1982]; sucrose phosphorylase catalyzes three types of overall reaction: glucosyl transfer to and from phosphate, hydrolysis, and transglucosylation. Arsenate can replace phosphate as glucosyl acceptor substrate, other glucosyl acceptors are caffeic acid, benzoic acid, acetic acid, and formic acid [Goedl 2010]
Substrates and products in Pelomonas saccharophila: sucrose + arsenate => D-fructose + alpha-D-glucose 1-arsenate (product: because alpha-glucopyranosyl arsenate decomposes hydrolytically in a non-enzymatic reaction, the overall arsenolysis of sucrose is essentially irreversible) [Goedl 2010]
Cofactors in Pelomonas saccharophila: enzyme activity is not dependent on cofactors or cosubstrates [Goedl 2010]
Inhibitors (-) in Pelomonas saccharophila: D-glucose (strong inhibition) [Doudoroff 1961]; 2-mercaptoethanol [Mieyal 1972]; Chloroethanol [Mieyal 1972]; ethylene glycol (noncompetitive with sucrose and phosphate) [Mieyal 1972]; trans-1,2-cyclohexanediol (noncompetitive with sucrose, competitive with phosphate) [Mieyal 1972]
Ki in Pelomonas saccharophila: 250 mM for trans-1,2-cyclohexanediol [Mieyal 1972]; 2500 mM for ethylene glycol [Mieyal 1972]
KM in Pelomonas saccharophila: 2 mM for phosphate [Mieyal 1972]; 13 mM for fructose [Mieyal 1972]; 130 mM for L-sorbose [Mieyal 1972]; 390 mM for cis-1,2-Cyclohexanediol [Mieyal 1972]; 400 mM for trans-1,2-cyclohexanediol [Mieyal 1972]; 870 mM for ethylene glycol [Mieyal 1972]; 2100 mM for ethanol [Mieyal 1972]; 2300 mM for methanol [Mieyal 1972]
Function in Pelomonas saccharophila: physiological function (sucrose phosphorylase is likely to serve a catabolic function in vivo, fueling the energy metabolism of the cell with Glc1P and D-fructose produced from sucrose) [Goedl 2010]
Subunits in Pelomonas saccharophila: dimer (2 * 50000, SDS-PAGE) [Goedl 2010]
Molecular weight in Pelomonas saccharophila: 80000-100000 Da (gel filtration) [Silverstein 1967]; 84000 Da (sedimetation equilibrium centrifugation) [Silverstein 1967]; 50000 Da (2 * 50000, SDS-PAGE) [Goedl 2010]; 78000-84000 Da (gel filtration) [Goedl 2010]
pH optimum in Pelomonas saccharophila: 6.8 [Doudoroff 1961]; 6.3 (hydrolysis) [Silverstein 1967]; 7 (phosphorylysis) [Silverstein 1967]; 6.5-7 [Taylor 1982]; 6.6-7 [Goedl 2010]
pH range in Pelomonas saccharophila: 5.5-9 [Silverstein 1967]; 5-9 [Taylor 1982]
Temperature optimum in Pelomonas saccharophila: 30 °C [Goedl 2010]
Thermal stability in Pelomonas saccharophila: 30 °C (50% loss of activity within 35 days) [Taylor 1982]; 40 °C (50% loss of activity within 5 days) [Taylor 1982]
Organic solvents in Pelomonas saccharophila: acetonitrile (inactivation of enzyme) [Mieyal 1972]; dioxane (inactivation of enzyme) [Mieyal 1972]; Ethylene glycol (stable up to 30%) [Mieyal 1972]; Methanol (stable up to 30%) [Mieyal 1972]
Purification in Pelomonas saccharophila: partial [Doudoroff 1961]; less than 10% impurities [Silverstein 1967]
Application in Pelomonas saccharophila: synthesis (cheap and very efficient synthesis of N-acetyllactosamine, one-pot reaction combined with galactosyltransferase) [Ichikawa 1995]; synthesis (the enzyme is useful as transglucosylation catalyst for synthesis of alpha-D-glucosides as industrial fine chemicals, overview. The enzyme is also used in the industrial process for production of 2-O-(alpha-D-glucopyranosyl)-sn-glycerol as active ingredient of cosmetic formulations) [Goedl 2010]
Names used in Pelomonas saccharophila: sucrose phosphorylase is a member of family GH13, also known as the alpha-amylase family [Goedl 2010]

Protein in Streptococcus mutans: studied in [Fujii 2006, Nomura 2008, Sugimoto 2008, Sugimoto 2007, Goedl 2010, Aerts 2013]
Reaction and mechanism in Streptococcus mutans: sucrose + phosphate = D-fructose + alpha-D-glucose 1-phosphate (sucrose phosphorylase catalyzes glucosyl transfer with retention of the alpha-anomeric configuration of the donor substrate in the resulting glucosidic product, double displacement-like catalytic mechanism) [Goedl 2010]
Natural substrates and products in Streptococcus mutans: sucrose + phosphate -> D-fructose + alpha-D-glucose 1-phosphate [Nomura 2008, Sugimoto 2008]; sucrose + phosphate <=> D-fructose + alpha-D-glucose 1-phosphate [Goedl 2010, Aerts 2013]
Substrates and products in Streptococcus mutans: the undissociated carboxyl group is essential to the acceptor molecule for the transglycosylation reaction of sucrose phosphorylase [Nomura 2008]; sucrose + acetate -> D-fructose + 1-O-acetyl-alpha-D-glucopyranose (substrate and product structure determination, overview) [Nomura 2008]; sucrose + hydroquinone -> D-fructose + ? [Nomura 2008]; the enzyme from Streptococcus mutans can transglucosylate diverse substrates, such as short-chain fatty acids, hydroxy acids and dicarboxylic acids, acceptor specificity, overview. An undissociated carboxylic group is essential as acceptor molecule for the transglucosylation reaction on carboxylic compounds [Sugimoto 2008]; sucrose + benzoic acid -> 1-O-benzoyl-alpha-D-glucopyranoside + 2-O-benzoyl-alpha-D-glucopyranoside + 2-O-benzoyl-beta-D-glucopyranoside + D-fructose (low activity; product: formation of three main products determined by NMR, the enzyme forms 1-O-benzoyl-alpha-D-glucopyranoside by transglucosylation, which is then converted to 2-O-benzoyl-alpha-D-glucopyranoside and 2-O-benzoyl-beta-D-glucopyranoside by intramolecular acyl migration activity) [Sugimoto 2008]; the enzyme from Streptococcus mutans can transglucosylate diverse substrates, such as short-chain fatty acids, hydroxy acids and dicarboxylic acids, overview [Sugimoto 2007]; sucrose + phosphate -> D-fructose + alpha-D-glucose 1-phosphate [Sugimoto 2007]; sucrose phosphorylase catalyzes three types of overall reaction: glucosyl transfer to and from phosphate, hydrolysis, and transglucosylation. Arsenate can replace phosphate as glucosyl acceptor substrate, other glucosyl acceptors are caffeic acid, benzoic acid, acetic acid, and formic acid [Goedl 2010]; sucrose + arsenate => D-fructose + alpha-D-glucose 1-arsenate (product: because alpha-glucopyranosyl arsenate decomposes hydrolytically in a non-enzymatic reaction, the overall arsenolysis of sucrose is essentially irreversible) [Goedl 2010]; D-fructose + alpha-D-glucose 1-phosphate <=> sucrose + phosphate [Aerts 2013]; substrate specificity of the recombinant enzyme with alpha-Glc 1-phosphate as donor and acceptor, that is D-fructose, D-glucose, D-galactose, D-mannose, D-psicose, D-tagatose, or L-sorbose [Aerts 2013]
Cofactors in Streptococcus mutans: enzyme activity is not dependent on cofactors or cosubstrates [Goedl 2010]
KM in Streptococcus mutans: Michaelis-Menten kinetics [Aerts 2013]; 18 mM for sucrose (pH 6.5, 55°C) [Aerts 2013]; 31 mM for phosphate (pH 6.5, 55°C) [Aerts 2013]; 33 mM for alpha-D-glucose 1-phosphate (pH 6.5, 55°C) [Aerts 2013]; 52 mM for D-fructose (pH 6.5, 55°C) [Aerts 2013]
kcat in Streptococcus mutans: 62 s-1 for alpha-D-glucose 1-phosphate (pH 6.5, 55°C) [Aerts 2013]; 66 s-1 for D-fructose (pH 6.5, 55°C) [Aerts 2013]; 127 s-1 for sucrose (pH 6.5, 55°C) [Aerts 2013]; 153 s-1 for phosphate (pH 6.5, 55°C) [Aerts 2013]
kcat/KM in Streptococcus mutans: 1.3 mM-1 s-1 for D-fructose (pH 6.5, 55°C) [Aerts 2013]; 1.9 mM-1 s-1 for alpha-D-glucose 1-phosphate (pH 6.5, 55°C) [Aerts 2013]; 4.9 mM-1 s-1 for phosphate (pH 6.5, 55°C) [Aerts 2013]; 7.1 mM-1 s-1 for sucrose (pH 6.5, 55°C) [Aerts 2013]
Specific activity in Streptococcus mutans: glucose transfer ratio at different pH [Sugimoto 2008, Sugimoto 2007]
Function in Streptococcus mutans: physiological function (sucrose phosphorylase is likely to serve a catabolic function in vivo, fueling the energy metabolism of the cell with Glc1P and D-fructose produced from sucrose) [Goedl 2010]; evolution (sucrose phosphorylase (SP) is classified in subfamily 18 of the alpha-amylase family, GH13) [Aerts 2013]; homology structure modeling of the enzyme using the crystal structure of the closely related sucrose phosphorylase from Bifidobacterium adolescentis as model templates, PDB IDs 1R7A, 2GDV, and 2GDU [Aerts 2013]
Variants in Streptococcus mutans: D249G (mutation contributes to the enhancement of thermal stability, mutant enzyme retains activity after heat treatment at 55°C for 20 min) [Fujii 2006]; K140M (mutation contributes to the enhancement of thermal stability, mutant enzyme retains activity after heat treatment at 55°C for 20 min) [Fujii 2006]; N155S (mutation contributes to the enhancement of thermal stability, mutant enzyme retains activity after heat treatment at 55°C for 20 min) [Fujii 2006]; Q144R (mutation contributes to the enhancement of thermal stability, mutant enzyme retains activity after heat treatment at 55°C for 20 min) [Fujii 2006]; S62P (mutation contributes to the enhancement of thermal stability, mutant enzyme retains activity after heat treatment at 55°C for 20 min) [Fujii 2006]; T47S (mutation contributes to the enhancement of thermal stability, mutant enzyme retains activity after heat treatment at 55°C for 20 min) [Fujii 2006]; T47S/S62P/Y77H/V128L/K140M/Q144R/N155S/D249G (mutant enzyme retains more than 60% of initial activity at 60°C for 20 min) [Fujii 2006]; V128L (mutation contributes to the enhancement of thermal stability, mutant enzyme retains activity after heat treatment at 55°C for 20 min) [Fujii 2006]; Y77H (mutation contributes to the enhancement of thermal stability, mutant enzyme retains activity after heat treatment at 55°C for 20 min) [Fujii 2006]
Subunits in Streptococcus mutans: monomer (1 * 55000, SDS-PAGE) [Goedl 2010]
Molecular weight in Streptococcus mutans: 55000 Da (1 * 55000, SDS-PAGE) [Goedl 2010]; 55700 Da (gel filtration) [Goedl 2010]
pH optimum in Streptococcus mutans: 3.5 (assay at) [Nomura 2008]; 7 (assay at) [Sugimoto 2007]; 6.5 [Goedl 2010]; 6.5 (assay at) [Aerts 2013]
pH range in Streptococcus mutans: 3-6.5 [Nomura 2008]; 3.9-7.1 [Sugimoto 2007]
Temperature optimum in Streptococcus mutans: 37 °C (assay at) [Nomura 2008, Sugimoto 2007]; 37 °C [Goedl 2010]; 60 °C (assay at) [Aerts 2013]
Cloning in Streptococcus mutans: expression in Escherichia coli [Nomura 2008]; sequence comparisons and phylogenetic analysis, recombinant expression of N-terminally His6-tagged enzyme in Escherichia coli strain BL21(DE3) [Aerts 2013]
Purification in Streptococcus mutans: purification of thermostable mutant T47S/S62P/Y77H/V128L/K140M/Q144R/N155S/D249G by heating at 65°C for 20 min with 20% sucrose. The purified enzyme can be directly employed for the production of amylose with further purification [Fujii 2006]; recombinant enzyme from Escherichia coli by anion exchange and hydrophobic interaction chromatography [Nomura 2008]; recombinant N-terminally His6-tagged enzyme from Escherichia coli strain BL21(DE3) by nickel affinity chromatography [Aerts 2013]
Application in Streptococcus mutans: synthesis (the enzyme is useful as transglucosylation catalyst for synthesis of alpha-D-glucosides as industrial fine chemicals, overview. The enzyme is also used in the industrial process for production of 2-O-(alpha-D-glucopyranosyl)-sn-glycerol as active ingredient of cosmetic formulations) [Goedl 2010]
Names used in Streptococcus mutans: SPase [Nomura 2008]; sucrose phosphorylase is a member of family GH13, also known as the alpha-amylase family [Goedl 2010]

Protein in Bifidobacterium longum: sttrain SJ32, gene splP [Kim 2003]; studied in [Kwon 2007, Shin 2008, Shin 2009]; spl (A5A8M5) [Zhang 2018]
Natural substrates and products in Bifidobacterium longum: sucrose + phosphate <=> D-fructose + alpha-D-glucose 1-phosphate [Shin 2008, Shin 2009]; sucrose + caffeic acid -> D-fructose + caffeoyl-beta-D-glucoside (reaction in both aqueous buffer and aqueous-supercritical carbon dioxide media, with lower activity in the latter medium, overview; product: the enzymatic reaction products were caffeic acid monoglucosides and diglucosides, LC/MS/MS analysis product analysis) [Shin 2009]
Substrates and products in Bifidobacterium longum: 4-nitrophenyl alpha-D-glucopyranoside + H2O -> 4-nitrophenol + alpha-D-glucose (hydrolytic activity) [Kim 2003]; 4-nitrophenyl-alpha-D-galactopyranoside + H2O -> 4-nitrophenol + alpha-D-galactose (hydrolytic activity) [Kim 2003]; the recombinant enzyme shows no activity with melibiose, melezitose, and raffinose, and exhibits transglucosylation activity in addition to hydrolytic activity [Kim 2003]; sucrose + phosphate -> beta-D-fructose + alpha-D-glucose 1-phosphate (recombinant enzyme) [Kim 2003]; 4-nitophenyl-alpha-D-glucopyranoside + phosphate -> 4-nitrophenol + alpha-D-glucose 1-phosphate [Kwon 2007]; sucrose + ascorbate -> D-fructose + 2-O-alpha-D-glucopyranosyl-L-ascorbic acid (product: LC-MS product analysis) [Kwon 2007]; sucrose + L-ascorbic acid -> 2-O-alpha-D-glucopyranosyl-L-ascorbic acid + fructose [Kwon 2007]; sucrose phosphorylase catalyzes transfer of sugars to polyphenols [Shin 2008]
Specific activity in Bifidobacterium longum: 122.1 µmol/min/mg (pH and temperature not specified in the publication) [Zhang 2018]
Subunits in Bifidobacterium longum: x * 56000, recombinant enzyme, SDS-PAGE [Kim 2003]
Molecular weight in Bifidobacterium longum: 56000 Da (x * 56000, recombinant enzyme, SDS-PAGE) [Kim 2003]; 56510 Da (SDS-PAGE, calculated from sequence) [Zhang 2018]
pH optimum in Bifidobacterium longum: 6.4 (assay at) [Kim 2003]; 6.4-7.5 (assay at, dependent on the substrate used) [Kwon 2007]; 6.8 (assay at) [Shin 2008, Shin 2009]; 6.5 [Zhang 2018]
pH range in Bifidobacterium longum: 5.5-7 (pH 5.5: about 45% of maximal activity, pH 7.0: about 55% of maximal activity) [Zhang 2018]
Temperature optimum in Bifidobacterium longum: 30 °C (assay at, activity with oligosaccharides) [Kim 2003]; 37 °C (assay at, hydrolytic activity with 4-nitrophenyl-alpha-D-galactopyranoside and 4-nitrophenyl-alpha-D-glucopyranoside as substrates) [Kim 2003]; 37 °C (assay at) [Kwon 2007]; 30 °C (assay at) [Shin 2008]; 42 °C (assay at) [Shin 2009]; 45 °C [Zhang 2018]
Temperature range in Bifidobacterium longum: 20-90 °C (20°C: about 55% of maximal activity, 90°C: about 80% of maximal activity) [Zhang 2018]
pH stability in Bifidobacterium longum: 5 (45°C, 1 h, 80% loss of activity) [Zhang 2018]; 6-6.5 (45°C, 1 h, stable) [Zhang 2018]; 7 (45°C, 1 h, 25% loss of activity) [Zhang 2018]; 7.5 (45°C, 1 h, 60% loss of activity) [Zhang 2018]
Thermal stability in Bifidobacterium longum: 30-55 °C (1 h, the enzyme retains more than 80% relative activity at 30-55°C) [Zhang 2018]; 60-90 °C (1 h, the enzyme retains more than 70% relative activity at 60-90°C) [Zhang 2018]
Cloning in Bifidobacterium longum: cloning from genetic library, complementation of growth deficient Escherichia coli strain JM109, DNA and amino acid sequence determination and analysis, expression in Escherichia coli [Kim 2003]; expression in Escherichia coli strain JM109, expression and cell cultivation method optimization, overview [Shin 2008]; expression in Escherichia coli strain JM109 [Shin 2009]; expression in Escherichia coli BL21. Expression conditions are optimized. The highest expression efficiency is obtained at an initial cell density of OD600 0.5, with 0.05 mM isopropyl-beta-D-thiogalactoside, followed by shaking at 180 rpm and incubation at 30°C for 15 h [Zhang 2018]
Purification in Bifidobacterium longum: recombinant enzyme partially by anion exchange chromatography [Kim 2003, Kwon 2007]; 6 × His-tagged recombinant enzyme is purified by Ni-NTA affinity chromatography [Zhang 2018]
Application in Bifidobacterium longum: synthesis (enzymatic production of a chemically stable ascorbic acid derivative 2-O-alpha-D-glucopyranosyl-L-ascorbic acid) [Kwon 2007]; industry (the enzyme is widely used in the food, cosmetics, and pharmaceutical industries) [Zhang 2018]
Names used in Bifidobacterium longum: SPase [Kwon 2007, Shin 2008, Shin 2009, Zhang 2018]; sucrose: phosphate alpha-D-glucosyltransferase [Shin 2009]

Protein in Thermobacillus sp. ZCTH02-B1: A0A1Y3Q6Q6 [Li 2019]
Substrates and products in Thermobacillus sp. ZCTH02-B1: sucrose + L-ascorbic acid -> D-fructose + 2-O-alpha-D-glucopyranosyl-L-ascorbic acid [Li 2019]; sucrose + phosphate -> D-fructose + alpha-D-glucose 1-phosphate [Li 2019]
Metals and ions in Thermobacillus sp. ZCTH02-B1: Co2+ (5 mM, 17% activation) [Li 2019]
Inhibitors (-) in Thermobacillus sp. ZCTH02-B1: Ca2+ (5 mM, 11% loss of activity) [Li 2019]; Cu2+ (5 mM, 13% loss of activity) [Li 2019]; EDTA (5 mM, 15% loss of activity) [Li 2019]; Fe2+ (5 mM, 19% loss of activity) [Li 2019]; Li+ (5 mM, 15% loss of activity) [Li 2019]; Mg2+ (5 mM, 5% loss of activity) [Li 2019]; Mn2+ (5 mM, 5% loss of activity) [Li 2019]; Na+ (5 mM, 11% loss of activity) [Li 2019]
KM in Thermobacillus sp. ZCTH02-B1: 6.24 mM for sucrose (pH 7.0, 55°C) [Li 2019]
kcat in Thermobacillus sp. ZCTH02-B1: 5.73 s-1 for sucrose (pH 7.0, 55°C) [Li 2019]
Specific activity in Thermobacillus sp. ZCTH02-B1: 6.42 µmol/min/mg (pH 7.0, 55°C) [Li 2019]
Molecular weight in Thermobacillus sp. ZCTH02-B1: 55800 Da (calculated from sequence) [Li 2019]
pH optimum in Thermobacillus sp. ZCTH02-B1: 7 [Li 2019]
Temperature optimum in Thermobacillus sp. ZCTH02-B1: 65 °C [Li 2019]
pH stability in Thermobacillus sp. ZCTH02-B1: 5-8 (greater than 80% of its original activity is retained when the enzyme is incubated at pH 5.0-8.0 for 1 h) [Li 2019]; 7 (most stable at pH 7.0) [Li 2019]; 9 (less than 50% of the activity remains when the enzyme is incubated at pH 9.0 for 1 h) [Li 2019]
Thermal stability in Thermobacillus sp. ZCTH02-B1: 50 °C (t1/2: 212 h) [Li 2019]; 60 °C (t1/2: 98 h) [Li 2019]
Organic solvents in Thermobacillus sp. ZCTH02-B1: DMSO (the enzyme displays a high tolerance towards DMSO) [Li 2019]
Cloning in Thermobacillus sp. ZCTH02-B1: expression in Escherichia coli BL21 [Li 2019]
Purification in Thermobacillus sp. ZCTH02-B1: purified using standard immobilised metal affinity chromatography, facilitated by the fused 6-histidine tag [Li 2019]
Application in Thermobacillus sp. ZCTH02-B1: synthesis (the enzyme is a promising biocatalyst for the glycosylation of a wide variety of carbohydrates and non-carbohydrate molecules. It is important for enzymatic synthesis of alpha-D-glycosides, which are widely used in food, medicine, cosmetics and other industries. It generally reversibly catalyses the conversion of sucrose and phosphate into fructose and alpha-D-glucose-1-phosphate, and it can also transfer glucosyl groups from sucrose to a hydroxy group in a suitable acceptor, generating new alpha-D-glucosidic products such as ascorbic acid 2-glucoside, alpha-arbutin, 2-O-(alpha-D-glucopyranosyl)-sn-glycerol. 2-O-alpha-D-glucopyranosyl-L-ascorbic acid is produced after incubation of ascorbic acid sodium salt and sucrose (1:2) with 19.76 U/ml of the enzyme at pH 7.0 and 50°C for 24 h, with a maximum yield of 19.7% (39.94 g/l)) [Li 2019]
Names used in Thermobacillus sp. ZCTH02-B1: SPase [Li 2019]

References:
[Doudoroff 1961] Doudoroff, M. Disaccharide phosphorylases (1961), The Enzymes, 2nd. Ed. (Boyer, P. D. , Lardy, H. , Myrbaeck, K. , eds. ), 5, 229-236.
[Silverstein 1967] Silverstein, R.; Voet, J.; Reed, D.; Abeles, R.H. Purification and mechanism of action of sucrose phosphorylase (1967), J. Biol. Chem., 242, 1338-1346.
[Mieyal 1972] Mieyal, J.J.; Simon, M.; Abeles, R.H. Mechanism of action of sucrose phosphorylase. III. The reaction with water and other alcohols (1972), J. Biol. Chem., 247, 532-542.
[Taylor 1982] Taylor, F.; Chen, L.; Gong, C.S.; Tsao, G.T. Kinetics of immobilized sucrose phosphorylase (1982), Biotechnol. Bioeng., 24, 317-328.
[Ichikawa 1995] Ichikawa, M.; Schnaar, R.L.; Ichikawa, Y. Application of sucrose phosphorylase reaction in one-pot enzymic galactosylation: scavenger of phosphate and generation of glucose 1-phosphate in situ (1995), Tetrahedron Lett., 36, 8731-8732.
[van den Broek 2004] van den Broek, L.A.; van Boxtel, E.L.; Kievit, R.P.; Verhoef, R.; Beldman, G.; Voragen, A.G. Physico-chemical and transglucosylation properties of recombinant sucrose phosphorylase from Bifidobacterium adolescentis DSM20083 (2004), Appl. Microbiol. Biotechnol., 65, 219-227.
[Sprogoe 2004] Sprogoe, D.; van den Broek, L.A.; Mirza, O.; Kastrup, J.S.; Voragen, A.G.; Gajhede, M.; Skov, L.K. Crystal structure of sucrose phosphorylase from Bifidobacterium adolescentis (2004), Biochemistry, 43, 1156-1162.
[Kim 2003] Kim, M.; Kwon, T.; Lee, H.J.; Kim, K.H.; Chung, D.K.; Ji, G.E.; Byeon, E.S.; Lee, J.H. Cloning and expression of sucrose phosphorylase gene from Bifidobacterium longum in E. coli and characterization of the recombinant enzyme (2003), Biotechnol. Lett., 25, 1211-1217.
[Kwon 2007] Kwon, T.; Kim, C.T.; Lee, J.H. Transglucosylation of ascorbic acid to ascorbic acid 2-glucoside by a recombinant sucrose phosphorylase from Bifidobacterium longum (2007), Biotechnol. Lett., 29, 611-615.
[Fujii 2006] Fujii, K.; Iiboshi, M.; Yanase, M.; Takaha, T.; Kuriki, T. Enhancing the thermal stability of sucrose phosphorylase from Streptococcus mutans by random mutagenesis (2006), J. Appl. Glycosci., 53, 91-97.
[Mirza 2006] Mirza, O.; Skov, L.K.; Sprogoe, D.; van den Broek, L.A.; Beldman, G.; Kastrup, J.S.; Gajhede, M. Structural rearrangements of sucrose phosphorylase from Bifidobacterium adolescentis during sucrose conversion (2006), J. Biol. Chem., 281, 35576-35584.
[Nomura 2008] Nomura, K.; Sugimoto, K.; Nishiura, H.; Ohdan, K.; Nishimura, T.; Hayashi, H.; Kuriki, T. Glucosylation of acetic acid by sucrose phosphorylase (2008), Biosci. Biotechnol. Biochem., 72, 82-87.
[Sugimoto 2008] Sugimoto, K.; Nomura, K.; Nishiura, H.; Ohdan, K.; Kamasaki, H.; Nishimura, T.; Hayashi, H.; Kuriki, T. Novel transglucosylating reaction of sucrose phosphorylase to carboxylic compounds (2008), J. Appl. Glycosci., 55, 119-125.
[Sugimoto 2007] Sugimoto, K.; Nomura, K.; Nishiura, H.; Ohdan, K.; Ohdan, K.; Hayashi, H.; Kuriki, T. Novel transglucosylating reaction of sucrose phosphorylase to carboxylic compounds such as benzoic acid (2007), J. Biosci. Bioeng., 104, 22-29.
[Shin 2008] Shin, M.H.; Jung, M.W.; Lee, J.; Kim, M.D.; Kim, K.H. Strategies for producing recombinant sucrose phosphorylase originating from Bifidobacterium longum in Escherichia coli JM109 (2008), Process Biochem., 43, 822-828.
[Goedl 2010] Goedl, C.; Sawangwan, T.; Wildberger, P.; Nidetzky, B. Sucrose phosphorylase: A powerful transglucosylation catalyst for synthesis of alpha-D-glucosides as industrial fine chemicals (2010), Biocatal. Biotransform., 28, 10-21.
[Shin 2009] Shin, M.; Cheong, N.; Lee, J.; Kim, K. Transglucosylation of caffeic acid by a recombinant sucrose phosphorylase in aqueous buffer and aqueous-supercritical CO2 media (2009), Food Chem., 115, 1028-1033.
[Cerdobbel 2010] Cerdobbel, A.; De Winter, K.; Desmet, T.; Soetaert, W. Sucrose phosphorylase as cross-linked enzyme aggregate: improved thermal stability for industrial applications (2010), Biotechnol. J., 5, 1192-1197.
[De Winter 2012] De Winter, K.; Soetaert, W.; Desmet, T. An imprinted cross-linked enzyme aggregate (iCLEA) of sucrose phosphorylase: combining improved stability with altered specificity (2012), Int. J. Mol. Sci., 13, 11333-11342.
[Cerdobbel 2011] Cerdobbel, A.; De Winter, K.; Aerts, D.; Kuipers, R.; Joosten, H.; Soetaert, W.; Desmet, T. Increasing the thermostability of sucrose phosphorylase by a combination of sequence- and structure-based mutagenesis (2011), Protein Eng. Des. Sel., 24, 829-834.
[Aerts 2013] Aerts, D.; Verhaeghe, T.; Joosten, H.J.; Vriend, G.; Soetaert, W.; Desmet, T. Consensus engineering of sucrose phosphorylase: the outcome reflects the sequence input (2013), Biotechnol. Bioeng., 110, 2563-2572.
[Kraus 2016] Kraus, M.; Grimm, C.; Seibel, J. Redesign of the active site of sucrose phosphorylase through a clash-induced cascade of loop shifts (2016), ChemBioChem, 17, 33-36.
[Verhaeghe 2013] Verhaeghe, T.; Diricks, M.; Aerts, D.; Soetaert, W.; Desmet, T. Mapping the acceptor site of sucrose phosphorylase from Bifidobacterium adolescentis by alanine scanning (2013), J. Mol. Catal. B, 96, 81-88.
[Li 2019] Li, Y.; Li, Z.; He, X.; Chen, L.; Cheng, Y.; Jia, H.; Yan, M.; Chen, K. Characterisation of a Thermobacillus sucrose phosphorylase and its utility in enzymatic synthesis of 2-O-beta-D-glucopyranosyl-L-ascorbic acid (2019), J. Biotechnol., 305, 27-34 .
[Wang 2018] Wang, M.; Wu, J.; Wu, D. Cloning and expression of the sucrose phosphorylase gene in Bacillus subtilis and synthesis of kojibiose using the recombinant enzyme (2018), Microb. Cell Fact., 17, 23 .
[Zhang 2018] Zhang, H.; Sun, X.; Li, W.; Li, T.; Li, S.; Kitaoka, M. Expression and characterization of recombinant sucrose phosphorylase (2018), Protein J., 37, 93-100 .